# Ribonuclease HI (rnhA, b0214, UniProt P0A7Y4); also called RNase HI, Ribonuclease H, RNase H

Organism: Escherichia coli K-12 MG1655
EC: 3.1.26.4
Location: Cytoplasm (Potential)
General function: Involved in ribonuclease H activity
Specific function: Endonuclease that specifically degrades the RNA of RNA- DNA hybrids. RNase H participates in DNA replication; it helps to specify the origin of genomic replication by suppressing initiation at origins other than the oriC locus; along with the 5'-3' exonuclease of pol1, it removes RNA primers from the Okazaki fragments of lagging strand synthesis; and it defines the origin of replication for ColE1-type plasmids by specific cleavage of an RNA preprimer

## Metabolites
Water

## Gene Ontology
Function: binding; catalytic activity; endonuclease activity; endoribonuclease activity; endoribonuclease activity, producing 5'-phosphomonoesters; hydrolase activity; hydrolase activity, acting on ester bonds; nuclease activity; nucleic acid binding; ribonuclease H activity

## References
PMID 9278503, PMID 3023634, PMID 11106164, PMID 11083878, PMID 16738553, PMID 8381958, PMID 6296074, PMID 6302075, PMID 2171503, PMID 1689729, PMID 8931125, PMID 8408067, PMID 1698262, PMID 1311386, PMID 9852071, PMID 6316347, PMID 15644213, PMID 8527428, PMID 1646006, PMID 2169648